8-hydroxyadenine:oxygen oxidoreductase
KEGG reaction R12990

Equation:
8-Hydroxyadenine + H2O + Oxygen <=> 2,8-Dihydroxyadenine + Hydrogen peroxide

Compounds:
* H2O (C00001, H2O)
* Oxygen (C00007, O2)
* Hydrogen peroxide (C00027, H2O2)
* 8-Hydroxyadenine (C22499, C5H5N5O)
* 2,8-Dihydroxyadenine (C22500, C5H5N5O2)

Substrate-product pairs:
* 8-Hydroxyadenine / 2,8-Dihydroxyadenine (RC03569)

Pathways:
* Purine metabolism (map00230)

Enzymes:
* xanthine oxidase (EC 1.17.3.2)

Orthologs:
* xanthine dehydrogenase/oxidase (XDH, K00106): human XDH; Arabidopsis XDH1, XDH2
